# CDK7 (cyclin dependent kinase 7)

Organism: Homo sapiens
Source: iPTMnet

Substrates (phosphorylation sites) (19):
- POU5F1 (POU class 5 homeobox 1): S12 (SIGNOR); PMID 31306665
- CDK4 (cyclin dependent kinase 4): T172 (neXtProt); T172 (SIGNOR); PMID 16327805, 16782892, 8139570
- PPARG (peroxisome proliferator activated receptor gamma): S112 (neXtProt); PMID 15988019, 18981214
- CDK2 (cyclin dependent kinase 2): T160 (HPRD); T160 (neXtProt); T160 (RLIMS-P); PMID 14597612, 18452278, 18767875, 20068231, 10886368, 16327805, 17386261, 22505032, 9130709, 14551212, 9244189
- E2F1 (E2F transcription factor 1): S403 (HPRD); T433 (HPRD); S403 (neXtProt); T433 (neXtProt); S403 (SIGNOR); T433 (SIGNOR); PMID 10428966
- TP53 (tumor protein p53): S33 (SIGNOR); S371 (SIGNOR); S376 (SIGNOR); S378 (SIGNOR); S392 (SIGNOR); S33 (UniProt); PMID 9372954, 9315650, 17591690
- LASP1 (LIM and SH3 protein 1): S146 (HPRD); PMID 12571245, 17287340, 18077418, 18088087, 18212344, 18669648, 20068231, 20166139
- RARA (retinoic acid receptor alpha): S77 (neXtProt); S77 (SIGNOR); PMID 9230306, 11955452
- AR (androgen receptor): S516 (SIGNOR); PMID 21157430
- PCGF6 (polycomb group ring finger 6): S30 (HPRD); S30 (neXtProt); PMID 12167161
- NR5A1 (nuclear receptor subfamily 5 group A member 1): S203 (neXtProt); S203 (SIGNOR); S203 (UniProt); PMID 17901130, 10230405
- CDK11B (cyclin dependent kinase 11B): T595 (SIGNOR); S482 (UniProt); T488 (UniProt); PMID 16327805
- MCM2 (minichromosome maintenance complex component 2): S139 (SIGNOR); S27 (SIGNOR); S41 (SIGNOR); PMID 16899510
- XRN2 (5'-3' exoribonuclease 2): T439 (SIGNOR); PMID 26728557
- RARG (retinoic acid receptor gamma): S77 (neXtProt); S79 (neXtProt); PMID 10748061
- CILK1 (ciliogenesis associated kinase 1): T157 (neXtProt); PMID 15988018
- POLR2A (RNA polymerase II subunit A): S1616 (neXtProt); S1619 (neXtProt); S1621 (neXtProt); S1878 (RLIMS-P); S1619 (SIGNOR); S1626 (SIGNOR); S1647 (SIGNOR); S1654 (SIGNOR); S1668 (SIGNOR); S1675 (SIGNOR); S1696 (SIGNOR); S1717 (SIGNOR); S1724 (SIGNOR); S1738 (SIGNOR); S1766 (SIGNOR); S1787 (SIGNOR); S1864 (SIGNOR); S1871 (SIGNOR); S1882 (SIGNOR); S1892 (SIGNOR); S1899 (SIGNOR); S1913 (SIGNOR); S1920 (SIGNOR); S1927 (SIGNOR); S1934 (SIGNOR); S1944 (SIGNOR); S1951 (SIGNOR); PMID 10886368, 19450536, 19667075, 19901026, 9130709, 27197304, 14662762
- CDK1 (cyclin dependent kinase 1): T161 (HPRD); T161 (neXtProt); T161 (SIGNOR); PMID 16565220, 17924679, 18452278, 18669648, 18691976, 18767875, 19651622, 19664995, 20068231, 7944411, 10913154, 16327805 and 2 more
- ESR1 (estrogen receptor 1): S118 (HPRD); S118 (neXtProt); S118 (SIGNOR); PMID 15461668, 10949034, 12118371
